ZDB-PUB-200201-20
GO-CAM causal activity model. Organism: Danio rerio.

Activities:
1. activity of mmp2 [PMID 32004993]
   part of: positive regulation of transforming growth factor beta receptor signaling pathway [PMID 32004993]

2. activity of mmp9 [PMID 32004993]
   part of: positive regulation of transforming growth factor beta receptor signaling pathway [PMID 32004993]

3. positive regulation of transforming growth factor beta receptor signaling pathway
   positively regulates (+) step 4 (transforming growth factor beta receptor signaling pathway) [PMID 32004993]

4. transforming growth factor beta receptor signaling pathway
   part of: tissue regeneration (occurs in retina) [PMID 32004993]

5. positive regulation of transforming growth factor beta receptor signaling pathway
   positively regulates (+) step 6 (transforming growth factor beta receptor signaling pathway) [PMID 32004993]

6. transforming growth factor beta receptor signaling pathway
   part of: tissue regeneration (occurs in retina) [PMID 32004993]

Gene products: mmp2, mmp9